IGFBP7 (Homo sapiens): relations recorded in Comparative Toxicogenomics Database
This database curates links between chemicals and genes. Its gene-to-gene pairs are inferred by rule, often only because both genes are linked to the same chemical, so the cited papers may not show a direct effect.

IGFBP7 has its expression controlled by BMP4 [PMID 34480604]; EGF [PMID 34480604]; FGF1 [PMID 34480604]; FGF2 [PMID 34480604]; FGF9 [PMID 34480604]; HGF [PMID 34480604]; INHBA [PMID 34480604]; NOG [PMID 27188386]; TP53 [PMID 19946333]; WNT3A [PMID 34480604].
IGFBP7 is affected by 2,3,7,8-tetrachlorodibenzodioxine [PMID 15034205, 17101203, 20106945, 21632981, 33956508]; 4,4'-sulfonyldiphenol [PMID 31601247]; 5-aza-2'-deoxycytidine [PMID 16367923, 17334979, 18981723, 21095227]; Arsenic [PMID 32525701]; Arsenic Trioxide [PMID 15725085, 29266867]; CHIR 99021 [PMID 34480604]; Copper [PMID 24690739]; Dasatinib [PMID 20579391, 29266867]; Delta(9)-tetrahydrocannabinol [PMID 18163980]; L-ascorbic acid [PMID 34480604]; L-ascorbic acid 2-phosphate [PMID 34480604]; Salinomycin [PMID 19682730]; XAV939 [PMID 34480604]; Zinc deficiency [PMID 16979875]; aflatoxin B1 [PMID 19770486, 20106945, 21632981, 21641981]; all-trans-retinoic acid [PMID 21934132, 23724009]; arachidonic acid [PMID 16704987]; arotinoid acid [PMID 34480604]; avobenzone [PMID 31016361]; benzo[a]pyrene [PMID 20106945, 21632981, 22228805, 22316170, 27901495, 32234424]; beta-naphthoflavone [PMID 32858204]; bis(2-ethylhexyl) phthalate [PMID 31163220]; butan-1-ol [PMID 29432896]; cadmium dichloride [PMID 12634122]; carbamazepine [PMID 25979313].
IGFBP7 is affected by chloropicrin [PMID 26352163, 28476498]; cobalt dichloride [PMID 19320972, 22079246]; cortisol [PMID 34480604]; crocidolite asbestos [PMID 29553831]; curcumin [PMID 21594647]; cyclosporin A [PMID 20106945, 21632981, 25562108, 27989131]; decabromodiphenyl ether [PMID 24834073]; dichromium trioxide [PMID 12634122]; disodium selenite [PMID 18175754]; disulfiram [PMID 24690739]; dorsomorphin [PMID 27188386]; doxorubicin [PMID 29803840]; entinostat [PMID 26272509, 27188386]; ethanol [PMID 29432896]; folic acid [PMID 21867686]; graphene oxide [PMID 33219560, 33219563]; hydrogen peroxide [PMID 32949572]; ivermectin [PMID 32959892]; lead diacetate [PMID 12634122]; mercury dibromide [PMID 26272509, 27188386]; methylmercury chloride [PMID 28001369, 34089799]; panobinostat [PMID 26272509, 27188386]; paracetamol [PMID 29067470, 33387578]; paraquat [PMID 35182771]; phenylmercury acetate [PMID 26272509, 27188386].
IGFBP7 is affected by phorbol 13-acetate 12-myristate [PMID 16979875]; potassium chromate [PMID 22714537]; sodium arsenite [PMID 12634122]; sunitinib [PMID 31533062]; temozolomide [PMID 31758290]; tetrathiomolybdate(2-) [PMID 37290678]; triacsin C [PMID 16704987]; trichostatin A [PMID 24935251, 26272509, 27188386]; triclosan [PMID 30510588]; urethane [PMID 28818685]; valproic acid [PMID 23179753, 24383497, 24935251, 26272509, 27188386, 28001369 and 1 more].